Regulator: Ubiquitin
Type: protein family
Organism: Homo sapiens
Identifier: SIGNOR-PF89
Members: UBB, UBC, RPS27A, UBA52

Targets:
- Ubiquitin (protein family) up-regulates the activity of PRKN by binding; regulator modified by phosphorylation: ser65. PMID 24784582
- Ubiquitin (protein family) is a component of Ub:E1 (UBA1 substrate) (complex). PMID 24816100
- Ubiquitin (protein family) is a component of Ub:E1 (UBA6 substrate) (complex). PMID 24816100
- Ubiquitin (protein family) is a component of Ub:HECT_E3 (complex). PMID 34199813
- Ubiquitin (protein family) is a component of Ub:RBR_E3 (complex). PMID 34199813
- Ubiquitin (protein family) is a component of Ub:RING_E3 (complex). PMID 34199813
- Ubiquitin (protein family) is a component of Ubiquitinated-Viral_Protein (complex). PMID 25688236
- Ubiquitin (protein family) is a component of Ub:E2 (complex). PMID 34199813